# gga-miR-33-5p

Organism: Gallus gallus
Source: miRTarBase
Content: experimentally tested microRNA to target interactions; genes are those of the organism named

Repressed targets with strong evidence (1):
- FTO (FTO, alpha-ketoglutarate dependent dioxygenase): Luciferase reporter assay, qRT-PCR; PMID 24626192
